Reaction: Isopentenyl diphosphate <-> Dimethylallyl diphosphate (SABIO-RK)

Cinchona robusta: isopentenyl-diphosphate Delta-isomerase (EC 5.3.3.2).
  - Isopentenyl diphosphate => Dimethylallyl diphosphate; pH 7.5, 30 °C; concentration(Mg2+) 0.0015 M, concentration(Mn2+) 0.0015 M, concentration(Isopentenyl diphosphate) 1.8e-06 to 3.5e-05 M, Vmax 3.3e-07 ± 6.667e-09 mol s^-1 g^-1, Km(Isopentenyl diphosphate) 5.1e-06 ± 8e-07 M
  - Isopentenyl diphosphate => Dimethylallyl diphosphate; rate law Competitive inhibition; pH 7.5, 30 °C; concentration(Mn2+) 0.0015 M, concentration(Geranyl diphosphate) 2e-05 to 8e-05 M, concentration(Isopentenyl diphosphate) 1e-06 to 8e-06 M, Ki(Geranyl diphosphate) 9.6e-05 ± 2e-06 M, concentration(Mg2+) 0.0015 M
Cinchona robusta: isopentenyl-diphosphate Delta-isomerase (EC 5.3.3.2). Source: Purification and characterization of two isoforms of isopentenyl-diphosphate isomerase from elicitor-treated Cinchona robusta cells (PMID 9363768).
  - Dimethylallyl diphosphate => Isopentenyl diphosphate; tissue cell suspension culture; cofactor Mn2+, Mg2+; pH 7.5, 30 °C; concentration(Isopentenyl diphosphate) 1e-06 to 8e-06 M, concentration(Mg2+) 0.0015 M, concentration(Mn2+) 0.0015 M, Km(Dimethylallyl diphosphate) 1.7e-05 ± 1.8e-06 M, Vmax 3.65e-07 mol s^-1 g^-1, concentration(Dimethylallyl diphosphate) 4e-06 to 1.6e-05 M
  - Isopentenyl diphosphate => Dimethylallyl diphosphate; tissue cell suspension culture; cofactor Mg2+, Mn2+; pH 7.5, 30 °C; Km(Isopentenyl diphosphate) 1e-06 ± 3e-07 M, concentration(Isopentenyl diphosphate) 1.8e-06 to 3.5e-05 M, concentration(Mg2+) 0.0015 M, Vmax 4.333e-08 ± 5e-10 mol s^-1 g^-1, concentration(Mn2+) 0.0015 M
Escherichia coli: isopentenyl-diphosphate Delta-isomerase (EC 5.3.3.2).
  - Isopentenyl diphosphate => Dimethylallyl diphosphate; rate law Inhibition; recombinant; pH 7.5, 37 °C; concentration(Bromohydrin diphosphate) 1e-07 to 0.001 M, concentration(Isopentenyl diphosphate) 1.8e-05 M, IC50(Bromohydrin diphosphate) 4e-06 M, Ki(Bromohydrin diphosphate) 1.4e-06 M
  - Isopentenyl diphosphate => Dimethylallyl diphosphate; rate law Michaelis-Menten; recombinant; pH 7, 37 °C; Km(Isopentenyl diphosphate) 7.9e-06 ± 1e-07 M, concentration(Mg2+) 0.02 M, concentration(Isopentenyl diphosphate) 1.6e-06 to 8e-05 M, concentration(unknown compound) 8.3e-07 M, Vmax 1.617e-05 ± 1.667e-07 mol s^-1 g^-1
  - Isopentenyl diphosphate => Dimethylallyl diphosphate; rate law Competitive product inhibition; recombinant; pH 7, 37 °C; concentration(Dimethylallyl diphosphate) 4e-06 to 3.2e-05 M, Km(Dimethylallyl diphosphate) 1.43e-05 ± 8e-07 M, concentration(Mg2+) 0.02 M, concentration(Isopentenyl diphosphate) 1.6e-06 to 2e-05 M, Km(Isopentenyl diphosphate) 9.5e-06 ± 5e-07 M, concentration(unknown compound) 8.3e-10 M
Escherichia coli: isopentenyl-diphosphate Delta-isomerase (EC 5.3.3.2), idi (Q46822). Source: Crystal structure of isopentenyl diphosphate:dimethylallyl diphosphate isomerase (PMID 11285217).
  - Isopentenyl diphosphate => Dimethylallyl diphosphate; cofactor Mg2+, Mn2+; recombinant; pH 7.5, 30 °C; Km(Isopentenyl diphosphate) 3.5e-06 ± 2e-07 M, kcat/Km(Isopentenyl diphosphate) 0.1667 l g^-1 s^-1, concentration(Mg2+) 0.0015 M, concentration(Mn2+) 0.0015 M, Vmax 5.833e-07 ± 1.389e-08 mol s^-1 g^-1, concentration(Isopentenyl diphosphate) 1.8e-06 to 3.5e-05 M
  - Isopentenyl diphosphate => Dimethylallyl diphosphate; cofactor Mg2+, Mn2+
  - Isopentenyl diphosphate => Dimethylallyl diphosphate; cofactor Mn2+, Mg2+
  - Isopentenyl diphosphate => Dimethylallyl diphosphate; cofactor Mg2+; recombinant; pH 7, 37 °C; Km(Isopentenyl diphosphate) 1e-05 ± 1e-07 M, concentration(Mg2+) 0.02 M, concentration(Isopentenyl diphosphate) 1.6e-06 to 8e-05 M, concentration(unknown compound) 8.3e-07 M
  - Isopentenyl diphosphate => Dimethylallyl diphosphate; cofactor Mg2+; Kd(Mg2+) 0.00013 M
  - Isopentenyl diphosphate => Dimethylallyl diphosphate; cofactor Mn2+; Kd(Mn2+) 1.4e-05 M
Escherichia coli: isopentenyl-diphosphate Delta-isomerase (EC 5.3.3.2), idi (Q46822). Source: Structural role for Tyr-104 in Escherichia coli isopentenyl-diphosphate isomerase: site-directed mutagenesis, enzymology, and protein crystallography (PMID 16617181).
  - Isopentenyl diphosphate => Dimethylallyl diphosphate; cofactor Mn2+, Mg2+; recombinant; pH 7.4, 37 °C; concentration(Mg2+) 0.0015 M, concentration(Mn2+) 0.0015 M, Vmax 0.07242 ± 0.01208 M s^-1 g^-1, Km(Isopentenyl diphosphate) 9.5e-06 ± 4.3e-06 M, concentration(Isopentenyl diphosphate) 0 to 1.8e-05 M
  - Isopentenyl diphosphate => Dimethylallyl diphosphate; cofactor Mn2+, Mg2+
  - Isopentenyl diphosphate => Dimethylallyl diphosphate; cofactor Mg2+, Mn2+
Homo sapiens: isopentenyl-diphosphate Delta-isomerase (EC 5.3.3.2), IDI1 (Q13907), IDI2 (Q9BXS1). Source: Human isopentenyl diphosphate: dimethylallyl diphosphate isomerase: overproduction, purification, and characterization (PMID 8806705).
  - Isopentenyl diphosphate => Dimethylallyl diphosphate; rate law Michaelis-Menten; recombinant; pH 7, 37 °C; Km(Isopentenyl diphosphate) 3.3e-05 ± 3e-06 M, Vmax 6.833e-05 ± 1.667e-06 mol s^-1 g^-1, concentration(unknown compound) 2e-08 M, concentration(Isopentenyl diphosphate) 1e-05 to 0.0005 M
Staphylococcus aureus: isopentenyl-diphosphate Delta-isomerase (EC 5.3.3.2), fni (P58052). Source: An unusual isopentenyl diphosphate isomerase found in the mevalonate pathway gene cluster from Streptomyces sp. strain CL190 (PMID 11158573).
  - Isopentenyl diphosphate => Dimethylallyl diphosphate; cofactor NADPH, Riboflavin-5-phosphate, Mg2+; rate law Michaelis-Menten; recombinant; pH 7, 37 °C; concentration(Riboflavin-5-phosphate) 1e-05 M, kcat/Km(Isopentenyl diphosphate) 6.8e+04 M^-1 s^-1, concentration(NADPH) 0.005 M, kcat 1.3 s^-1, concentration(Isopentenyl diphosphate) 0 to 4e-05 M, Km(Isopentenyl diphosphate) 1.9e-05 M, concentration(Mg2+) 0.005 M
Staphylococcus aureus: isopentenyl-diphosphate Delta-isomerase (EC 5.3.3.2), fni (P58052). Source: Characterization and mechanistic studies of type II isopentenyl diphosphate:dimethylallyl diphosphate isomerase from Staphylococcus aureus (PMID 17585782).
  - Isopentenyl diphosphate => Dimethylallyl diphosphate; cofactor Riboflavin-5-phosphate; rate law Michaelis-Menten; recombinant; pH 7, 37 °C; kcat 0.065 ± 0.008 s^-1, concentration(Isopentenyl diphosphate) 9.6e-07 to 0.000288 M, kcat/Km(Isopentenyl diphosphate) 1.4e+04 M^-1 s^-1, Km(Isopentenyl diphosphate) 4.8e-06 ± 1.7e-06 M, concentration(unknown compound) 5.55e-08 M, concentration(Riboflavin-5-phosphate) 1e-05 M
  - Isopentenyl diphosphate => Dimethylallyl diphosphate; cofactor Riboflavin-5-phosphate; rate law Michaelis-Menten; recombinant; pH 7, 37 °C; concentration(Riboflavin-5-phosphate) 1e-05 M, concentration(unknown compound) 5.55e-08 M, Km(Isopentenyl diphosphate) 1.19e-05 ± 1.8e-06 M, concentration(Isopentenyl diphosphate) 9.6e-07 to 0.000288 M, kcat/Km(Isopentenyl diphosphate) 4.8e+04 M^-1 s^-1, kcat 0.57 ± 0.02 s^-1
  - Isopentenyl diphosphate => Dimethylallyl diphosphate; cofactor Riboflavin-5-phosphate; rate law Michaelis-Menten; recombinant; pH 7, 37 °C; concentration(Isopentenyl diphosphate) 0.00015 M, concentration(unknown compound) 5.03e-08 M, concentration(Riboflavin-5-phosphate) 3.9e-09 to 1.57e-05 M, Km(Riboflavin-5-phosphate) 2e-07 ± 1e-07 M
  - Isopentenyl diphosphate => Dimethylallyl diphosphate; cofactor Riboflavin-5-phosphate; rate law Michaelis-Menten; recombinant; pH 7, 37 °C; concentration(Riboflavin-5-phosphate) 1e-05 M, concentration(Isopentenyl diphosphate) 9.6e-07 to 0.000288 M, concentration(unknown compound) 5.55e-08 M, kcat 0.69 ± 0.03 s^-1, kcat/Km(Isopentenyl diphosphate) 4.1e+04 M^-1 s^-1, Km(Isopentenyl diphosphate) 1.68e-05 ± 3e-06 M
Streptomyces sp.: isopentenyl-diphosphate Delta-isomerase (EC 5.3.3.2), fni (Q9KWG2). Source: An unusual isopentenyl diphosphate isomerase found in the mevalonate pathway gene cluster from Streptomyces sp. strain CL190 (PMID 11158573).
  - Isopentenyl diphosphate => Dimethylallyl diphosphate; cofactor NADPH, Mg2+, Riboflavin-5-phosphate; rate law Michaelis-Menten; recombinant; pH 7, 37 °C; Km(Isopentenyl diphosphate) 0.00045 M, concentration(Mg2+) 0.005 M, kcat/Km(Isopentenyl diphosphate) 1600 M^-1 s^-1, kcat 0.7 s^-1, concentration(Riboflavin-5-phosphate) 1e-05 M, concentration(NADPH) 0.005 M, concentration(Isopentenyl diphosphate) 0 to 4e-05 M
Sulfolobus shibatae: isopentenyl-diphosphate Delta-isomerase (EC 5.3.3.2), fni (P61615). Source: Catalytic mechanism of type 2 isopentenyl diphosphate:dimethylallyl diphosphate isomerase: verification of a redox role of the flavin cofactor in a reaction with no net redox change (PMID 15336549).
  - Isopentenyl diphosphate => Dimethylallyl diphosphate; recombinant; pH 6, 60 °C; Km(Isopentenyl diphosphate) 8.41e-05 ± 1.02e-05 M, concentration(unknown compound) 2.88e-07 M, kcat 0.075 ± 0.008 s^-1
  - Isopentenyl diphosphate => Dimethylallyl diphosphate; inhibited by 5-deazaFMN; cofactor NADH; rate law Competitive inhibition; recombinant; pH 6, 60 °C; Ki(5-deazaFMN) 1.3e-07 M, concentration(unknown compound) 2.88e-07 M, concentration(Isopentenyl diphosphate) 0.0001 M, concentration(NADH) 0.0005 M, concentration(5-deazaFMN) 0 to 3e-07 M
  - Isopentenyl diphosphate => Dimethylallyl diphosphate; cofactor Riboflavin-5-phosphate, NADH